# CD300
Organism: Homo sapiens
Source: UniProt family, family

Members (8):
1. CD300A, CD300C, CD300E, CD300H, CD300LB, CD300LD, CD300LF, CD300LG